# Ndel1 (nudE neurodevelopment protein 1 like 1)

Organism: Mus musculus
Source: PhosphoSitePlus regulatory sites

Modified sites with a known effect (8):
- S198 phosphorylation: TRKSAPSsPTLDCEK | domain NUDE_C | function: activity, induced; intracellular localization | process: cell motility, altered | note: Cdc42 activation | PMID 18331715
- T219 phosphorylation: ASLSLPAtPVGKGTE | domain NUDE_C | function: activity, induced; intracellular localization | process: cell motility, altered; cytoskeletal reorganization | note: impaired transport of DISC1and PAFAH1B1 to neurite tips, inhibited microtuble elongation; Cdc42 activation | PMID 18331715; 25698733
- S231 phosphorylation: GTENSFPsPKAIPNG | domain NUDE_C | function: activity, induced; intracellular localization | process: cell motility, altered | note: Cdc42 activation | PMID 18331715
- S242 phosphorylation: IPNGFGTsPLTPSAR | domain NUDE_C | function: activity, induced; intracellular localization | process: cell motility, altered | note: Cdc42 activation | PMID 18331715
- T245 phosphorylation: GFGTSPLtPSARISA | domain NUDE_C | function: activity, induced; intracellular localization | process: cell motility, altered | note: Cdc42 activation | PMID 18331715
- S251 phosphorylation: LTPSARIsALNIVGD | domain NUDE_C | function: intracellular localization | process: cytoskeletal reorganization | note: impaired transport of DISC1and PAFAH1B1 to neurite tips, inhibited microtuble elongation; important for centrosome separation during mitosis | PMID 17060449; 25698733
- S332 phosphorylation: PPPGLGSsRPSSAPG | process: cell growth, induced; cell differentiation, induced; cytoskeletal reorganization | note: neuronal dendrite outgrowth and arborization | PMID 31815665
- S336 phosphorylation: LGSSRPSsAPGMLPL | function: phosphorylation | process: cell growth, induced; cell differentiation, induced; cytoskeletal reorganization | note: neuronal dendrite outgrowth and arborization; primes phosphorylation of S332 by GSK3beta | PMID 31815665

Protein type: Microtubule-binding; Protease
UniProt: Q9ERR1
